Tyrosine-protein phosphatase non-receptor type 5 (gene PTPN5, UniProt P54829, HMDBP08937, locus 11p15.1); also called Neural-specific protein-tyrosine phosphatase, STEP, Striatum-enriched protein-tyrosine phosphatase

Organism: Homo sapiens
Type: enzyme
EC: 3.1.3.48
Location: Cytoplasmic
General function: Involved in phosphatase activity
Specific function: May regulate the activity of several effector molecules involved in synaptic plasticity and neuronal cell survival, including MAPKs, Src family kinases and NMDA receptors.
Domains: Y_phosphatase (PF00102)

Reactions
Protein tyrosine phosphate + Water = protein tyrosine + Phosphate (experimental data)

Pathways
MAPK signaling pathway (map04010)

Associated metabolites
Phosphate; Water

Gene Ontology
Cellular component: integral to membrane; endoplasmic reticulum membrane
Function: catalytic activity; hydrolase activity; phosphoric ester hydrolase activity; phosphatase activity; phosphoprotein phosphatase activity; protein tyrosine phosphatase activity; hydrolase activity, acting on ester bonds
Molecular function: protein tyrosine phosphatase activity; phosphotyrosine binding
Process: cellular metabolic process; phosphorus metabolic process; metabolic process; phosphate metabolic process; dephosphorylation; protein amino acid dephosphorylation

References
PMID 14702039, PMID 15489334, PMID 17974005, PMID 16554811, PMID 16441242, PMID 7490079